Glycogen [starch] synthase, muscle (gene GYS1, UniProt A7MB78, BMDBP00958)

Organism: Bos taurus
Type: enzyme
EC: 2.4.1.11
General function: Cell wall/membrane/envelope biogenesis
Specific function: Transfers the glycosyl residue from UDP-Glc to the non-reducing end of alpha-1,4-glucan.

Reactions
Uridine diphosphate glucose => Amylose + Uridine 5'-diphosphate

Pathways
Glycan biosynthesis; Glycogen biosynthesis; Starch and Sucrose Metabolism (SMP0087252)

Associated metabolites
Uridine diphosphate glucose